Gradient Descent Optimization in Gene Regulatory Pathways
Gradient Descent Optimization in Gene Regulatory Pathways. Mouli Das, et al. PLoS One. 2010;5(9):e12475. PMC2933224, F2

The optimal regulatory pathway is shown by bold black arrows and the extreme regulatory pathway is shown by white arrows.

Candidate Homo sapiens genes, from OCR of the figure and alias matching: GFRAL, TLE2, GRB2, GAD2, PIK3R1
